MNXR184820: reaction in the MetaNetX namespace

Reaction: ethanol + Reduced flavin + O2 = Flavin + 1,1-ethanediol + H2O
Not balanced or not checked.
Compounds:
- ethanol (MNXM1108092; chebi:16236), C2H6O, charge 0, SMILES CCO
- Reduced flavin (MNXM728242; seedM:cpd21035), C12H11N4O2*, charge 0, SMILES [*]N1C2=CC(C)=C(C)C=C2NC2C(=O)NC(=O)N=C21
- O2 (MNXM735438; chebi:15379), O2, charge 0, SMILES O=O
- Flavin (MNXM729101; seedM:cpd11630), C12H9N4O2*, charge 0, SMILES [*]N1C2=CC(C)=C(C)C=C2N=C2C(=O)NC(=O)N=C21
- 1,1-ethanediol (MNXM818668; metacycM:CPD-20501), C2H6O2, charge 0, SMILES CC(O)O
- H2O (WATER; mnx:WATER), H2O, charge 0, SMILES [H]O[H]

The same reaction in each source database:
- ModelSEED rxn42844: O2 + Ethanol + Reduced flavin = H2O + H+ + Flavin + 1,1-ethanediol
